Organism: Saccharomyces cerevisiae
Category: Metabolite Pathway / Metabolic

Description:
The degradation of xylose begins with NADP dependent trifunctional aldehyde reductase/xylose reductase/glucose 1-dehydrogenase resulting in the release of a NADPH, hydrogen ion and Xylitol. Xylitol reacts with a NAD D-xylulose reductase resulting in the release of NADH, a hydrogen ion and D-xylulose. Xylulose reacts with ATP through a xylulose kinase resulting in a release of ADP, hydrogen ion and xylulose 5-phosphate. The latter compound, xylulose 5-phosphate through a Ribulose-phosphate 3-epimerase resulting in the release of D-ribulose 5-phosphate. D-ribulose 5-phosphate and xylulose 5-phosphate react with a transketolase resulting in the release of D-glyceraldehyde 3-phosphate and D-sedoheptulose 7-phosphate. These two compounds react through a transaldolase resulting in the release of a D-erythrose 4-phosphate and Beta-D-fructofuranose 6-phosphate. D-erythrose 4-phosphate reacts with a xylulose 5-phosphate through a transketolase resulting in the release of Beta-D-fructofuranose 6-phosphate and D-glyceraldehyde 3-phosphate

Reactions:
1. D-Xylose + NADP => Hydrogen Ion + D-Xylitol + NADPH; enzyme: trifunctional aldehyde reductase/xylose reductase/glucose 1-dehydrogenase (NADP(+) (GRE3); EC 1.1.1.21,1.1.1.-
2. D-Xylitol + NAD => NADH + D-Xylulose + Hydrogen Ion; enzyme: D-xylulose reductase (XYL2); EC 1.1.1.9
3. D-Xylulose + Adenosine triphosphate => Xylulose 5-phosphate + Adenosine diphosphate + Hydrogen Ion; enzyme: Xylulose kinase (XKS1); EC 2.7.1.17
4. Xylulose 5-phosphate => D-Ribulose 5-phosphate; enzyme: Ribulose-phosphate 3-epimerase (RPE1)
5. D-Ribulose 5-phosphate => D-Ribose 5-phosphate; enzyme: Ribose-5-phosphate isomerase (RKI1); EC 5.3.1.6
6. Xylulose 5-phosphate + D-Ribose 5-phosphate => D-Glyceraldehyde 3-phosphate + D-Sedoheptulose 7-phosphate; enzyme: Transketolase (TKL1, TKL2)
7. D-Glyceraldehyde 3-phosphate + D-Sedoheptulose 7-phosphate => β-D-fructofuranose 6-phosphate + D-Erythrose 4-phosphate; enzyme: Transaldolase (NQM1, TAL1)
8. Xylulose 5-phosphate + D-Erythrose 4-phosphate => β-D-fructofuranose 6-phosphate + D-Glyceraldehyde 3-phosphate; enzyme: Transketolase (TKL1, TKL2)

Proteins:
Transaldolase TAL1 (TAL1, P15019); Transaldolase NQM1 (NQM1, P53228); Ribose-5-phosphate isomerase (RKI1, Q12189); Ribulose-phosphate 3-epimerase (RPE1, P46969); Transketolase 2 (TKL2, P33315); Transketolase 1 (TKL1, P23254); D-xylulose reductase (XYL2, Q07993); Xylulose kinase (XKS1, P42826); trifunctional aldehyde reductase/xylose reductase/glucose 1-dehydrogenase (NADP(+) (GRE3, P38715)

Metabolites:
Adenosine diphosphate; Adenosine triphosphate; D-Erythrose 4-phosphate; D-Glyceraldehyde 3-phosphate; D-Ribose 5-phosphate; D-Ribulose 5-phosphate; D-Sedoheptulose 7-phosphate; D-Xylitol; D-Xylose; D-Xylulose; Hydrogen Ion; NAD; NADH; NADP; NADPH; Xylulose 5-phosphate; β-D-fructofuranose 6-phosphate

References:
PMID 1737042, PMID 8929392, PMID 2185015, PMID 9169871, PMID 24374639, PMID 10486580, PMID 11722921, PMID 8091229, PMID 9595677, PMID 9169869, PMID 9200815, PMID 9169874, PMID 8879247, PMID 8948101, PMID 18831051, PMID 8226984, PMID 9169875

Pathway: Xylitol Degradation (SMP0002345, PW002433)